Causal activity model. Organism: Saccharomyces cerevisiae S288C.

1. guanyl-nucleotide exchange factor activity, enabled by SEC2 [PMID 9199166]
   input: SEC4 [PMID 29293994]
   part of: ascospore-type prospore membrane formation (part of sporulation resulting in formation of a cellular spore) [PMID 29293994]

Gene products: SEC2, SEC4

Model: Sec2p required for prospore membrane formation during sporulation